Pathway: L-homocysteine biosynthesis
Organism: Mycolicibacterium smegmatis (strain ATCC 700084 / mc(2)155) (Mycobacterium smegmatis)

Class: Amino-acid biosynthesis

Sub-pathway: L-homocysteine from S-adenosyl-L-homocysteine
Step 1 of 1: Adenosylhomocysteinase, gene ahcY (MSMEG_1843), UniProt A4ZHR8, EC 3.13.2.1
  S-adenosyl-L-homocysteine + H2O = L-homocysteine + adenosine [RHEA:21708]
  Cofactors: NAD(+)
  Location: Cytoplasm
